Mequitazine H1-Antihistamine Action (SMP0059720, PW060663)

Organism: Homo sapiens
Category: Metabolite Pathway / Drug Action

Summary
Mequitazine is a first-generation phenothiazine H1-antihistamine. H1-antihistamines interfere with the agonist action of histamine at the H1 receptor and are administered to attenuate inflammatory process in order to treat conditions such as allergic rhinitis, allergic conjunctivitis, and urticaria. Reducing the activity of the NF-κB immune response transcription factor through the phospholipase C and the phosphatidylinositol (PIP2) signalling pathways also decreases antigen presentation and the expression of pro-inflammatory cytokines, cell adhesion molecules, and chemotactic factors. Furthermore, lowering calcium ion concentration leads to increased mast cell stability which reduces further histamine release. First-generation antihistamines readily cross the blood-brain barrier and cause sedation and other adverse central nervous system (CNS) effects (e.g. nervousness and insomnia). Second-generation antihistamines are more selective for H1-receptors of the peripheral nervous system (PNS) and do not cross the blood-brain barrier. Consequently, these newer drugs elicit fewer adverse drug reactions.

Reactions
1. Transport: Calcium [Endoplasmic Reticulum] => Calcium [Cytoplasm]; transporter: Inositol 1,4,5-trisphosphate receptor type 1 (ITPR1)
2. Histamine H1 receptor (Homo sapiens)_Gαq (Homo sapiens)_Guanosine diphosphate_Gβγ (Homo sapiens) (HRH1, GNAQ, GNB1, GNG2) => Histamine_Histamine H1 receptor (Homo sapiens) (HRH1) + Guanosine triphosphate_Gαq (Homo sapiens) (GNAQ) + Gβγ (GNB1, GNG2); in Cell Membrane
3. Water + phosphatidylinositol 4,5-bisphosphate => 1,2-diacyl-sn-glycerol + Inositol 1,4,5-trisphosphate; catalysed by 1-phosphatidylinositol 4,5-bisphosphate phosphodiesterase beta-1 (PLCB1); in Cell Membrane

Regulation
[Guanosine triphosphate:Gαq] activates (+) Phospholipase C, beta 1
Histamine activates (+) [Histamine H1 receptor:Gαq:Guanosine diphosphate:Gβγ]
1,2-Diacyl-sn-glycerol activates (+) protein kinase C beta
Inositol 1,4,5-trisphosphate activates (+) Inositol 1,4,5-trisphosphate receptor type 1 (ITPR1)
protein kinase C beta activates (+) Nuclear factor NF-kappa-B p105 subunit (NFKB1)
Calcium activates (+) protein kinase C beta
Mequitazine inhibits (-) [Histamine:Histamine H1 receptor]

Linked pathways
Mast Cells Release Histamine via Histamine

Proteins
Gβ (GNB1, P62873); Protein kinase C beta type (PRKCB, P05771); Inositol 1,4,5-trisphosphate receptor type 1 (ITPR1, Q14643); Guanine nucleotide-binding protein G(q) subunit alpha (GNAQ, P50148); 1-phosphatidylinositol 4,5-bisphosphate phosphodiesterase beta-1 (PLCB1, Q9NQ66); Gγ (GNG2, P59768); Nuclear factor NF-kappa-B p105 subunit (NFKB1, P19838); Histamine H1 receptor (HRH1, P35367)

Metabolites
1,2-diacyl-sn-glycerol; Calcium; Guanosine diphosphate; Guanosine triphosphate; Histamine; Inositol 1,4,5-trisphosphate; Mequitazine; Water; phosphatidylinositol 4,5-bisphosphate

References
PMID 22035879, PMID 7913608, PMID 2174351, PMID 11118617, PMID 10760467, PMID 9628581, PMID 27108799, PMID 3095147, PMID 16710414, PMID 10833460, PMID 17974005